Pathway figure: Multiple transduction mechanisms induced at the FSHR
Paper: Mapping the Follicle-Stimulating Hormone-Induced Signaling Networks. Pauline Gloaguen, et al. Front Endocrinol (Lausanne). 2011;2:45. PMC3364461, F1
Text mining of the figure suggests these Homo sapiens genes: EGFR, FSHR, APPL1, CDK4, RPS6

Caption: Multiple transduction mechanisms induced at the FSHR. The Gαs/cAMP/protein kinase A (PKA) signaling pathway has classically been considered as the key signaling mechanism triggered at the FSHR. Over the last decade, mounting evidence have shown that FSHR also engages other transduction mechanisms mainly coupling to other Gα subunits, β-arrestin-dependent signaling, EGFR transactivation, and APPL1-mediated signals. Bibliographic references are indicated on the map by the first author’s name with two digits for the year of publication. The CellDesigner program has been used to represent signaling pathways as shown in Figures –7. Complexes are surrounded by a box. Dashed lines indicate indirect reactions. The following semantic has been used: proteins (); active protein (); receptor (); transcript (); gene (); catalysis (); association (); dissociation (); inhibition (); phosphorylation (); degradation (); known transition omitted (); unknown transition ().
